EC 3.1.5.1: dGTPase

Reaction catalysed:
- dGTP + H2O = 2'-deoxyguanosine + triphosphate + H(+)
Other names: deoxy-GTPase; Deoxyguanosinetriphosphate triphosphohydrolase
Comments:
- Also acts on GTP.
Class: Hydrolases (EC 3.-.-.-) > Acting on ester bonds (EC 3.1.-.-) > Triphosphoric monoester hydrolases (EC 3.1.5.-)
Rhea reactions: dGTP + H2O = 2'-deoxyguanosine + triphosphate + H(+) (RHEA:15193)
Cofactors recorded on its proteins: Mg(2+) (54)

Swiss-Prot proteins (54 in 53 organisms):
- Citrobacter koseri (strain ATCC BAA-895 / CDC 4225-83 / SGSC4696): dgt (A8ALC8)
- Cronobacter sakazakii (strain ATCC BAA-894) (Enterobacter sakazakii): dgt (A7MGS4)
- Enterobacter sp. (strain 638): dgt (A4W6Q7)
- Escherichia coli (strain 55989 / EAEC): dgt (B7LGM2)
- Escherichia coli (strain ATCC 8739 / DSM 1576 / NBRC 3972 / NCIMB 8545 / WDCM 00012 / Crooks): dgt (B1IQI0)
- Escherichia coli (strain K12 / DH10B): dgt (B1XD30)
- Escherichia coli (strain K12 / MC4100 / BW2952): dgt (C4ZRQ3)
- Escherichia coli (strain K12): dgt (P15723)
- Escherichia coli (strain SE11): dgt (B6HZD6)
- Escherichia coli (strain SMS-3-5 / SECEC): dgt (B1LGW3)
- Escherichia coli (strain UTI89 / UPEC): dgt (Q1RG28)
- Escherichia coli O127:H6 (strain E2348/69 / EPEC): dgt (B7UIK7)
- Escherichia coli O139:H28 (strain E24377A / ETEC): dgt (A7ZHQ2)
- Escherichia coli O157:H7: dgt (Q8X8Y9)
- Escherichia coli O157:H7 (strain EC4115 / EHEC): dgt (B5Z0E0)
- Escherichia coli O17:K52:H18 (strain UMN026 / ExPEC): dgt (B7N829)
- Escherichia coli O1:K1 / APEC: dgt (A1A7K6)
- Escherichia coli O45:K1 (strain S88 / ExPEC): dgt (B7MBE3)
- Escherichia coli O6:H1 (strain CFT073 / ATCC 700928 / UPEC): dgt (Q8FL13)
- Escherichia coli O6:K15:H31 (strain 536 / UPEC): dgt (Q0TLH1)
- Escherichia coli O7:K1 (strain IAI39 / ExPEC): dgt (B7NIC3)
- Escherichia coli O8 (strain IAI1): dgt (B7M1A1)
- Escherichia coli O81 (strain ED1a): dgt (B7MP22)
- Escherichia coli O9:H4 (strain HS): dgt (A7ZWA8)
- Escherichia fergusonii (strain ATCC 35469 / DSM 13698 / CCUG 18766 / IAM 14443 / JCM 21226 / LMG 7866 / NBRC 102419 / NCTC 12128 / CDC 0568-73): dgt (Q59435), dgt (B7LWC1)
- Klebsiella pneumoniae subsp. pneumoniae (strain ATCC 700721 / MGH 78578): dgt (A6T4W4)
- Klebsiella variicola (strain 342) (Klebsiella pneumoniae): dgt (B5Y1K9)
- Pseudomonas aeruginosa (strain ATCC 15692 / DSM 22644 / CIP 104116 / JCM 14847 / LMG 12228 / 1C / PRS 101 / PAO1): dgt (Q9I4L1)
- Salmonella arizonae (strain ATCC BAA-731 / CDC346-86 / RSK2980): dgt (A9MPK1)
- Salmonella choleraesuis (strain SC-B67): dgt (Q57T47)
- Salmonella enteritidis PT4 (strain P125109): dgt (B5R3H2)
- Salmonella gallinarum (strain 287/91 / NCTC 13346): dgt (B5RHE6)
- Salmonella paratyphi A (strain AKU_12601): dgt (B5BL88)
- Salmonella paratyphi A (strain ATCC 9150 / SARB42): dgt (Q5PD54)
- Salmonella schwarzengrund (strain CVM19633): dgt (B4TXR2)
- Salmonella typhi: dgt (Q8Z9B1)
- Salmonella typhimurium (strain LT2 / SGSC1412 / ATCC 700720): dgt (P40733)
- Serratia proteamaculans (strain 568): dgt (A8G9V4)
- Shigella boydii: dgt (Q59827)
- Shigella boydii serotype 18 (strain CDC 3083-94 / BS512): dgt (B2U304)
- Shigella boydii serotype 4 (strain Sb227): dgt (Q325X9)
- Shigella flexneri: dgt (Q83MD6)
- Shigella flexneri serotype 5b (strain 8401): dgt (Q0T846)
- Yersinia enterocolitica serotype O:8 / biotype 1B (strain NCTC 13174 / 8081): dgt (A1JJQ7)
- Yersinia pestis: dgt (Q8ZBM5)
- Yersinia pestis (strain Pestoides F): dgt (A4TPX3)
- Yersinia pestis bv. Antiqua (strain Angola): dgt (A9R1D9)
- Yersinia pestis bv. Antiqua (strain Antiqua): dgt (Q1C3X8)
- Yersinia pestis bv. Antiqua (strain Nepal516): dgt (Q1CLU0)
- Yersinia pseudotuberculosis serotype I (strain IP32953): dgt (Q66EE5)
- Yersinia pseudotuberculosis serotype IB (strain PB1/+): dgt (B2K554)
- Yersinia pseudotuberculosis serotype O:1b (strain IP 31758): dgt (A7FM03)
- Yersinia pseudotuberculosis serotype O:3 (strain YPIII): dgt (B1JK16)
